An enzyme

Reaction
  a long-chain aldehyde + FMNH2 + O2 = a long-chain fatty acid + FMN + H2O + hnu

Reactions in KEGG
  Long-chain aldehyde + Reduced FMN + Oxygen <=> Long-chain fatty acid + hn + FMN + H2O (R10551)

Substrates
  long-chain aldehyde; FMNH2; O2

Products
  long-chain fatty acid; FMN; H2O; hnu

Name of this enzyme: bacterial luciferase
EC 1.14.14.3
Class: Oxidoreductases > Acting on paired donors, with incorporation or reduction of molecular oxygen > With reduced flavin or flavoprotein as one donor, and incorporation of one atom of oxygen into the other donor
Systematic name: long-chain-aldehyde,FMNH2:oxygen oxidoreductase (1-hydroxylating, luminescing)
Also called: aldehyde monooxygenase; luciferase; Vibrio fischeri luciferase; alkanal,reduced-FMN:oxygen oxidoreductase (1-hydroxylating, luminescing); alkanal,FMNH2:oxygen oxidoreductase (1-hydroxylating, luminescing); alkanal monooxygenase (FMN); aldehyde,FMNH2:oxygen oxidoreductase (1-hydroxylating, luminescing)

Comment
  The reaction sequence starts with the incorporation of a molecule of oxygen into reduced FMN bound to the enzyme, forming luciferase peroxyflavin. The peroxyflavin interacts with an aliphatic long-chain aldehyde, producing a highly fluorescent species believed to be luciferase hydroxyflavin. The enzyme is highly specific for reduced FMN and for long-chain aliphatic aldehydes with eight carbons or more. The highest efficiency is achieved with tetradecanal. cf. EC 1.13.12.18, dinoflagellate luciferase.

Orthologs
  alkanal monooxygenase alpha chain (luxA, K00494)
  alkanal monooxygenase beta chain (luxB, K15854)

History
  EC 1.14.14.3 created 1981, modified 2016

References
  Hastings JW and Nealson KH. Bacterial bioluminescence. Annu Rev Microbiol 31:549-95 (1977) PMID:199107
  Hastings JW. Bacterial bioluminescence light emission in the mixed function oxidation of reduced flavin and fatty aldehyde. CRC Crit Rev Biochem 5:163-84 (1978) PMID:363350
  Hastings JW and Presswood RP. Bacterial luciferase: FMNH2-aldehyde oxidase. Methods Enzymol 53:558-70 (1978) PMID:309549
  Nealson KH and Hastings JW. Bacterial bioluminescence: its control and ecological significance. Microbiol Rev 43:496-518 (1979) PMID:396467
  Suzuki K et al. O2 incorporation into a long-chain fatty-acid during bacterial luminescence. Biochim Biophys Acta 722:297-301 (1983)
  Kurfurst M et al. Characterization and postulated structure of the primary emitter in the bacterial luciferase reaction. Proc Natl Acad Sci U S A 81:2990-4 (1984) PMID:16593462
